Pathway figure: EMT-related regulatory networks in breast cancer
Paper: Role of EMT in drug resistance of breast cancer: molecular mechanisms and therapeutic strategies. Yifan Luo, et al. Front Oncol. 2025;15(NA). PMC12588859, F2
Candidate Homo sapiens genes, from OCR of the figure and alias matching: SMAD2, SMAD3, SMAD7, SMURF1, SMURF2, SMAD4, SNAI1, CDH1, DNMT1, IHH, SHH, DHH, SMO, SUFU, APC, CTNNB1, GLI1, BCL9, SNAI2

Caption: EMT-related regulatory networks in breast cancer. The TGF-β receptor is a complex composed of two types of transmembrane serine threonine kinase receptors. The activation of the canonical TGF-β signaling pathway is mediated by SMAD transcription factors. Activated TGF-β ligands bind to TβRII, inducing the recruitment, phosphorylation, and activation of TβRI, thereby phosphorylating downstream mediators SMAD2 and SMAD3, which then form the trimer with Smad4. After entering the nucleus, the trimer binds to EMT-TFs and initiates transcription. The Notch signaling pathway is mediated by four receptors (Notch-1, -2, -3, -4) and five ligands (Delta-like-1, -3, -4 and Jagged-1, -2). The Notch receptor is activated by interaction with its ligand. The gamma-secretase is responsible for cleaving intracellular C-terminal fragments of the Notch receptor and a disintegrin and metalloproteases (ADAM) is responsible for cleaving the extracellular part, leading to the release of NICD and formation of the complex with CSL. Wnt binds to the LRP5/6-Frizzled receptor to form functional receptor complex and induce recruitment and activation of Disheveled receptor, thereby inhibiting the phosphorylation and ubiquitination of β-catenin by the destruction complex. Dissociative β-catenin in the cytoplasm enters the nucleus and initiates transcription of downstream target genes. There are three types of Hh ligands, including Sonic Hedgehog (SHh), Indian Hedgehog (IHh), and Desert Hedgehog (DHh). Hedgehog protein forms a signal active N-terminal fragment HhN via self cleavage, which binds to PTCH to activate SMO. The activated SMO binds to the COS2/Sufu/Gali trimer, causing Gli to dissociate from the trimer and become the active Gli1/2-Act, which leads to upregulation of Hh target genes. The synergistic effect of these EMT-related signaling pathways collectively activates SNAIL, TWIST, ZEB and other EMT-related transcription factors. They regulate downstream transcriptional networks together with epigenetic factors, further mediating the biological effects of EMT. Image created using Bio-Render.com software
